MNXR182627: Digalactosyldiacylglycerol synthase

Reaction: UDP + 1-16:0-2-18:2-digalactosyldiacylglycerol = UDP-alpha-D-galactose + 1-(9Z,12Z,15Z-octadecatrienoyl)-2-hexadecanoyl-3-beta-D-galactosyl-sn-glycerol
Not balanced or not checked.
EC numbers: 2.4.1.241 (digalactosyldiacylglycerol synthase)

The same reaction in each source database:
- ModelSEED rxn38937 (Digalactosyldiacylglycerol synthase; RXN-1225.c.chlamyexp.CPD-8074_CPD-8163): UDP-galactose + 2 H+ + 1-(9Z,12Z,15Z-octadecatrienoyl)-2-hexadecanoyl-3-O-beta-D-galactosyl-sn-glycerol = UDP + 1-16:0-2-18:2-digalactosyldiacylglycerol
